Possible Homo sapiens genes, matched automatically to the figure's text: FGFR1, STAT3, CCND1

Caption: Brief figure summarizes the FGF2-FGFR1-p21 regulatory pathway in FGFR1 amplified ER + BC cells. FGF ligands can activate both the classical FGFR MAPK cascade to promote proliferation and a collateral JAK-STAT signaling to upregulate p21, which leads to a growth inhibitory effect and a stem cell-like state. In cancer cells with FGFR1 amplification, FGF ligands addition leads to enhanced upregulation of p21 and stem cell-like state. By using a range of inhibitors target different nodes of FGFR signaling, including FGFR1 (PD186866), pan-FGFR (TAS-120), JAK2 (AZD1480), STAT1 (Fludarabine), STAT3 (BAY2353), CBP/P300 (SGC-CBP30), ERK1/2 (Ulixertinib), and p21 (UC2288), these different states could be reversed
Paper: Paradoxical cancer cell proliferation after FGFR inhibition through decreased p21 signaling in FGFR1-amplified breast cancer cells. Feng Chi, et al. Breast Cancer Res. 2024 Mar 29;26(NA). PMC10979625, F8
Pathway figure: Brief figure summarizes the FGF2-FGFR1-p21 regulatory pathway in FGFR1 amplified ER + BC cells
